Pathway: glycolysis
Organism: Lysinibacillus sphaericus (strain C3-41)

Class: Carbohydrate degradation

Sub-pathway: D-glyceraldehyde 3-phosphate from glycerone phosphate
Step 1 of 1: Triosephosphate isomerase, gene tpiA (Bsph_0466), UniProt B1HVS2, EC 5.3.1.1
  D-glyceraldehyde 3-phosphate = dihydroxyacetone phosphate [RHEA:18585]
  Location: Cytoplasm
  Function: Involved in the gluconeogenesis. Catalyzes stereospecifically the conversion of dihydroxyacetone phosphate (DHAP) to D-glyceraldehyde-3-phosphate (G3P).
  Evidence for the pathway: by sequence model

Sub-pathway: pyruvate from D-glyceraldehyde 3-phosphate
Step 4 of 5: Enolase, gene eno (Bsph_0468), UniProt B1HVS4, EC 4.2.1.11
  (2R)-2-phosphoglycerate = phosphoenolpyruvate + H2O [RHEA:10164]
  Cofactors: Mg(2+)
  Location: Cytoplasm. Secreted. Cell surface
  Function: Catalyzes the reversible conversion of 2-phosphoglycerate (2-PG) into phosphoenolpyruvate (PEP). It is essential for the degradation of carbohydrates via glycolysis.
  Evidence for the pathway: by sequence model
